Organism: Clostridium beijerinckii (strain ATCC 51743 / NCIMB 8052) (Clostridium acetobutylicum)

Sub-pathway: LL-2,6-diaminopimelate from (S)-tetrahydrodipicolinate (acetylase route)
Step 1 of 3: 2,3,4,5-tetrahydropyridine-2,6-dicarboxylate N-acetyltransferase, gene dapH (Cbei_1791), UniProt A6LUD2, EC 2.3.1.89
  (S)-2,3,4,5-tetrahydrodipicolinate + acetyl-CoA + H2O = L-2-acetamido-6-oxoheptanedioate + CoA [RHEA:13085]
  Evidence for the pathway: by sequence model

Pathway: L-lysine biosynthesis via DAP pathway (amino-acid biosynthesis) in Clostridium beijerinckii (strain ATCC 51743 / NCIMB 8052) (Clostridium acetobutylicum).
